Pathway figure: Common signaling pathway with miRNAs involved in the different malignant phenotypes of gastric cancer
Paper: Recent advances of miRNAs in the development and clinical application of gastric cancer. Si-Ran Wu, et al. Chin Med J (Engl). 2020 Aug 5;133(15):1856-1867. PMC7469991, F1
Possible Homo sapiens genes, matched automatically to the figure's text: BMI1, MIR224, STAT3, SMAD4, YAP1, SLC34A2, RASSF8, YES1, SUFU, MST1, PTEN, POU2F2, CTNNB1, ROBO1

Caption: Common signaling pathway with miRNAs involved in the different malignant phenotypes of gastric cancer. Akt: Protein kinase B; ALEX1: Arm protein lost in epithelial cancers on chromosome X 1; Bmi-1: B-lymphoma moloney murine leukemia virus insertion region-1; CypB: Cyclophilin B; EGFR: Epidermal growth factor receptor; ERK: Extracellular signal-regulated kinase; HER-2: Human epidermal growth factor receptor 2; IKK-β: IκB kinase-β; JAK: Janus kinase; MAPK: Mitogen-activated protein kinase; MEG2: Protein-tyrosine phosphatase megakaryocyte 2; MEK: Mitogen-activated protein kinase; MST1: Mammalian sterile 20-like 1; NF-κB: Nuclear factor-κB; POU2F2: POU class 2 homeobox 2; PTEN: Phosphatase and tensin homolog; RASSF8: Ras-association domain family 8; SLC34A2: Solute carrier 34 A2; SLIT2/ROBO1: Slit guidance ligand 2/a ligand of the roundabout 1; Smad4: Drosophila protein, mothers against decapentaplegic homolog 4; STAT3: Signal transducer and activator of transcription 3; SUFU: Suppressor of fused homolog; TGF-β: Transforming growth factor-β; YAP1: YES-associated protein 1; YES1: YES proto-oncogene 1.
